Kcna5: innate immunity interactions
Curated in InnateDB. Organism: Mus musculus.

Kcna5 interacts with Prkcz (physical association). anti bait coimmunoprecipitation, lung, PMID 17699685